Candidate Homo sapiens genes, from OCR of the figure and alias matching: ATP8A2, DBF4, WDTC1, ARSD, DECR1

Caption: Biosynthetic pathway of ectoine in H. elongata. Ask: aspartate kinase; Asd: L-aspartate-beta-semialdehyde-dehydrogenase; EctB: L-2, 4-diaminobutyric acid transaminase; EctA: DABA-N-γ-acetyltransferase; EctC: ectoine synthase; EctD: ectoine hydroxylas.
Paper: High production of ectoine from aspartate and glycerol by use of whole-cell biocatalysis in recombinant Escherichia coli. Yong-Zhi He, et al. Microb Cell Fact. 2015;14:55. PMC4405841, F1
Pathway figure: Biosynthetic pathway of ectoine in H
